ferredoxin--nitrate reductase
Rhea reaction RHEA:21828

Enzyme classification: EC 1.7.7.2, ferredoxin--nitrate reductase
Equation: nitrite + 2 oxidized [2Fe-2S]-[ferredoxin] + H2O = nitrate + 2 reduced [2Fe-2S]-[ferredoxin] + 2 H(+)
Participants:
- nitrite: CHEBI:16301; formula NO2, charge -1; SMILES O=N[O-]
- H2O [water]: CHEBI:15377; formula H2O, charge 0; SMILES O
- 2 x oxidized [2Fe-2S]-[ferredoxin]: GENERIC:10000; reactive part [2Fe-2S](2+) (CHEBI:33737)
- nitrate: CHEBI:17632; formula NO3, charge -1; SMILES O=[N+]([O-])[O-]
- 2 x reduced [2Fe-2S]-[ferredoxin]: GENERIC:10001; reactive part [2Fe-2S](1+) (CHEBI:33738)
- 2 x H(+) [hydron]: CHEBI:15378; formula H, charge 1; SMILES [H+]
Reaction SMILES (left to right): O=N[O-].S1[Fe+]S[Fe+]1.S1[Fe+]S[Fe+]1.[H]O[H]>>O=[N+]([O-])[O-].S1[Fe]S[Fe+]1.S1[Fe]S[Fe+]1.[H+].[H+]
Status: approved, chemically balanced.
Gene Ontology function: GO:0047889 ferredoxin-nitrate reductase activity
Cross-references: MetaCyc 1.7.7.2-RXN; KEGG R00791
Specific form of: nitrite + A + H2O = nitrate + AH2 (RHEA:21068)

Enzymes curated in Swiss-Prot (2 proteins, 2 organisms):
- Haloferax mediterranei (strain ATCC 33500 / DSM 1411 / JCM 8866 / NBRC 14739 / NCIMB 2177 / R-4) (Halobacterium mediterranei): nasA, Assimilatory nitrate reductase (I3R634; experimental; PMID:11731152)
- Streptomyces coelicolor (strain ATCC BAA-471 / A3(2) / M145): nasA, Assimilatory nitrate reductase (Q9L2E6; by similarity)

Literature: PMID:11731152
